# The MscS/DUF475 (DUF475) Family (TC 9.B.179)

Transporter Classification Database family. Class 9: Incompletely Characterized Transport Systems; subclass 9.B: Putative transport proteins. Superfamily: Tetraspan Junctional Complex Protein or MARVEL (4JC) Superfamily. 6 transport systems.

9.B.179.1.1  Uncharacterized protein of 289 aas and 4 TMSs
Example: UP of Streptomyces coelicolor [Actinobacteria]
Protein: Q9KXK6 - Putative integral membrane protein - Streptomyces coelicolor (strain ATCC BAA-471 / A3(2) / M145) - 4 TMS

9.B.179.1.2  DUF475/MscS related uncharacterized protein of 272 aas and 4 N-terminal TMSs.
Example: UP of Thermomonospora curvata [Actinobacteria]
Protein: D1AF56 - Uncharacterized protein - Thermomonospora curvata (strain ATCC 19995 / DSM 43183 / JCM 3096 / NCIMB 10081) - 4 TMS

9.B.179.1.3  Uncharacterized protein of 336 aas and 4 TMSs
Example: UP of Streptococcus australis [Firmicutes]
Protein: E7SBK5 - Uncharacterized protein - Streptococcus australis ATCC 700641 - 5 TMS

9.B.179.1.4  Uncharacterized protein of 300 aas and 4 N-terminal TMSs
Example: UP of Frankia sp. [Actinobacteria]
Protein: A8LAW1 - Uncharacterized protein - Frankia sp. (strain EAN1pec) - 4 TMS

9.B.179.1.5  The tuberculosis potential drug target/vaccine candidate, Rv0954, DUF5336, of 303 aas with 4 TMSs near the N-terminus of the protein (Yari et al. 2023).
Example: Rv0954 of Mycobacterium tuberculosis
Protein: Rv0954 (P9WIR9) - 34 kDa antigenic protein homolog - Mycobacterium tuberculosis (strain ATCC 25618 / H37Rv) - 4 TMS - Cell membrane / Multi-pass membrane protein

9.B.179.1.6  DUF5336 domain-containing protein of 387 aas and 4 TMSs.
Example: DUF5336 protein of Tsukamurella asaccharolytica
Protein: WP_146561746.1 - DUF5336 domain-containing protein - Tsukamurella asaccharolytica - 3 TMS